Fetal Death
Organism: Homo sapiens
Source: DisGeNet, disease

Members (5):
- GRHL3, LPAR1, OXT, PDGFRA, RDH10